ZSCAN4 (Homo sapiens): relations recorded in Comparative Toxicogenomics Database
Pathway Commons computed the links between genes from records about chemicals. Many just mean that two genes share a chemical or a treatment in the cited papers.

ZSCAN4 is affected by 5-aza-2'-deoxycytidine [PMID 21856257]; CGP 52608 [PMID 28238834]; aflatoxin B1 [PMID 20106945, 21632981, 21641981, 27153756]; benzo[a]pyrene [PMID 20106945, 21632981, 21871943, 22316170, 27901495]; cadmium atom [PMID 35301059]; endosulfan [PMID 26615145]; ethyl methanesulfonate [PMID 23649840]; ethylparaben [PMID 37690743]; fenfluramine [PMID 22140631]; formaldehyde [PMID 23649840]; methyl methanesulfonate [PMID 23649840]; paracetamol [PMID 22230336]; quercetin [PMID 21632981]; urethane [PMID 28818685].
ZSCAN4 is in a complex with RORA.